# moxR3 regulon

Organism: Mycobacterium tuberculosis H37Rv
Source: Abasy Atlas

Activated targets (1):
- moxR3, methanol dehydrogenase transcriptional regulator MoxR: weak evidence

Regulator gene: methanol dehydrogenase transcriptional regulator MoxR
